MARK3: pathway-derived functional interactions
Reactome functional interaction network. Organism: Homo sapiens.

- MARK3 acts on [catalysis] MITF.
- MARK3 acts on and is acted on by [catalysis, same complex, shared input] KSR1, MAP2K1, MAP2K2, MAPK1, MAPK3.
- MARK3 inhibits (-) and is acted on by [activation, inhibition] MAP3K11.
- MARK3 is acted on by [catalysis, inhibition, shared input] ARAF.
- MARK3 is functionally linked, without direction, to [catalysis, inhibition, same complex, shared input] BRAF, HRAS, KRAS, NRAS, RAF1, YWHAB.
- MARK3 is functionally linked, without direction, to [same complex, same reaction, shared input] BRAP.
- MARK3 is functionally linked, without direction, to [same complex, shared input] AGK, AKAP9, FAM131B, KIAA1549, PAPSS1, SND1, TRIM24.
- MARK3 is inhibited by (-) [inhibition] CSF1, PEBP1, TNFSF11.